malonate decarboxylase activation

Source: MetaCyc pathway diagram

Identifier: PWY-5796

Processes:
1. ATP + 3'-dephospho-CoA + H+ => 2'-(5''-triphospho-α-D-ribosyl)-3'-dephospho-CoA + adenine
   catalysed by: MdcB; CitG
2. [a malonate decarboxylase acyl-carrier protein] + 2'-(5''-triphospho-α-D-ribosyl)-3'-dephospho-CoA => [a holo malonate decarboxylase acyl-carrier-protein] + diphosphate + H+
   catalysed by: MdcG
